Relations between molecules in a Homo sapiens pathway from KEGG.
These relations were computed from reaction records, so a cited paper may support only one of the underlying steps.

- Each of ADH1A, ADH5, ADH6, ADH7 catalyses a step that precedes the step catalysed by ALDH3A1 [PMID 2296157, 3466164, 6487654, 9823300, 10424772, 11762128 and 4 more].
- ADH1B catalyses a step that precedes the step catalysed by ALDH3A1 [PMID 2296157, 3466164, 6487654, 9823300, 10424772, 11762128 and 7 more].
- Each of ADH1C, ADH4 catalyses a step that precedes the step catalysed by ALDH3A1 [PMID 2296157, 3466164, 6487654, 9823300, 10424772, 11762128 and 6 more].
- AOC2 catalyses a step that precedes the step catalysed by AOC3 [PMID 8920635, 9131641, 9653080, 11136547, 14715500, 15035803]; AOX1 [PMID 8920635, 9653080, 11134050, 11306106, 14709625, 15035803]; CYP1A2.
- AOC3 catalyses a step that precedes the step catalysed by AOX1 [PMID 8920635, 9653080, 11134050, 11306106, 14709625, 15035803]; CYP1A2.
- AOX1 catalyses a step that precedes the step catalysed by AOC2, AOC3, CYP1A2, MAOA, MAOB.
- CYP2A13 catalyses a step that precedes the step catalysed by CYP2B6, CYP2C18, CYP2C19, CYP2J2; CYP2C8, CYP2C9 [PMID 28478157, 31629065].
- CYP2B6 catalyses a step that precedes the step catalysed by AOC2, AOC3, CYP2A13, CYP2C18, CYP2C19, CYP2J2, CYP3A43, MAOA, MAOB; CYP2C8, CYP2C9, CYP2D6 [PMID 28478157, 31629065].
- Each of CYP2C18, CYP2C19 catalyses a step that precedes the step catalysed by AOC2, AOC3, CYP2A13, CYP2B6, CYP3A43, MAOA, MAOB; CYP2D6 [PMID 28478157, 31629065].
- CYP2C8 catalyses a step that precedes the step catalysed by AOC2, AOC3, CYP2A13, CYP2B6, CYP3A43, MAOA, MAOB; CYP2D6 [PMID 15155557, 17286541, 28478157, 31629065].
- CYP2C9 catalyses a step that precedes the step catalysed by AOC2, AOC3, CYP2A13, CYP2B6, CYP3A43, MAOA, MAOB; CYP2D6 [PMID 21277363].
- CYP2D6 catalyses a step that precedes the step catalysed by AOC2, AOC3, CYP3A43, UGT1A4, UGT1A5, UGT1A7, UGT2A1, UGT2A2, UGT2A3, UGT2B10, UGT2B11, UGT2B15, UGT2B17, UGT2B28, UGT2B4; CYP1A2 [PMID 29285606]; MAOA [PMID 26721607, 26763401]; MAOB [PMID 26721607, 26763401, 30036687]; UGT1A1, UGT1A10, UGT1A3, UGT1A6, UGT1A8, UGT1A9 [PMID 12920162, 15625333, 16595712, 21241245]; UGT2B7 [PMID 11186130, 12756209, 12920162, 15286053, 15611481, 15625333 and 3 more].
- CYP2J2 catalyses a step that precedes the step catalysed by AOC2, AOC3, CYP2A13, CYP2B6, CYP2D6, CYP3A43, MAOA, MAOB.
- CYP3A43 catalyses a step that precedes the step catalysed by AOC2, AOC3, CYP1A2, CYP2B6, CYP2C18, CYP2C19, CYP2C8, CYP2C9, CYP2D6, CYP2J2, MAOA, MAOB.
- MAOA catalyses a step that precedes the step catalysed by AOC3 [PMID 8920635, 9131641, 9653080, 11136547, 11812236, 14715500 and 1 more]; AOX1 [PMID 8920635, 9653080, 11134050, 11306106, 11812236, 14709625 and 1 more]; CYP1A2.
- MAOB catalyses a step that precedes the step catalysed by AOC3 [PMID 8920635, 9131641, 9653080, 11136547, 14715500, 15035803 and 1 more]; AOX1 [PMID 8920635, 9653080, 11134050, 11306106, 14709625, 15035803 and 1 more]; CYP1A2.
- Citalopram is consumed under control of AOC2, AOC3, CYP2B6, CYP2C18, CYP2C8, CYP2C9, CYP2J2, CYP3A43, MAOA, MAOB; CYP2C19 [PMID 9110356, 12975335]; CYP2D6 [PMID 9110356].
- codeine is consumed under control of CYP2D6 [PMID 10911933, 11823760, 15286053, 15625333, 16595712, 17470523 and 2 more]; CYP3A43, UGT1A1, UGT1A10, UGT1A3, UGT1A4, UGT1A5, UGT1A6, UGT1A7, UGT1A8, UGT1A9, UGT2A1, UGT2A2, UGT2A3, UGT2B10, UGT2B11, UGT2B15, UGT2B17, UGT2B28, UGT2B4, UGT2B7.
- glutathione is consumed under control of GSTA1 [PMID 8886613, 9084911, 15946636]; GSTA2 [PMID 9084911, 9877184, 15946636]; GSTA3, GSTA5, GSTM4, GSTM5, GSTO1, GSTO2, GSTT2; GSTA4 [PMID 14727915]; GSTK1 [PMID 14742434]; GSTM1 [PMID 6095330, 7826396, 8886613, 9084911, 9545290, 10973735]; GSTM2 [PMID 8924604, 10858281]; GSTM3 [PMID 9545290]; GSTP1 [PMID 7826396, 8886613, 9877184]; GSTT1 [PMID 14727918]; GSTZ1 [PMID 1846734, 9710704, 9815194, 11327815, 18096758, 18647626 and 6 more]; MGST1, MGST2, MGST3 [PMID 3372534, 8703034, 8812420, 9278457, 11904223].
- UDP-alpha-D-glucuronic acid is consumed under control of UGT1A1, UGT1A10, UGT1A3, UGT1A4, UGT1A5, UGT1A6, UGT1A7, UGT1A8, UGT1A9, UGT2A1, UGT2A2, UGT2A3, UGT2B10, UGT2B11, UGT2B15, UGT2B17, UGT2B28, UGT2B4, UGT2B7.
- morphine is consumed under control of UGT1A1, UGT1A10, UGT1A3, UGT1A6, UGT1A8, UGT1A9 [PMID 12920162]; UGT1A4, UGT1A5, UGT1A7, UGT2A1, UGT2A2, UGT2A3, UGT2B10, UGT2B11, UGT2B15, UGT2B17, UGT2B28, UGT2B4; UGT2B7 [PMID 11186130, 12756209, 12920162, 15286053, 15611481, 23748253].
- Each of 4-hydroxycyclophosphamide, afimoxifene, levacetylmethadol, methadone, 2-Hydroxycarbamazepine, 2-Ethylidene-1,5-dimethyl-3,3-diphenylpyrrolidine, L-alpha-Acetyl-N-normethadol is consumed under control of CYP3A43.
- Aldophosphamide is consumed under control of ADH1A, ADH1B, ADH1C, ADH4, ADH5, ADH6, ADH7, GSTA1, GSTA2, GSTA3, GSTA4, GSTA5, GSTK1, GSTM1, GSTM2, GSTM3, GSTM4, GSTM5, GSTO1, GSTO2, GSTP1, GSTT1, GSTT2, GSTZ1, MGST1, MGST2, MGST3; ALDH3A1 [PMID 10856427].
- Each of chloroacetaldehyde, Dechloroethylcyclophosphamide, 2-Dechloroethylifosfamide is consumed under control of CYP2B6, CYP3A43.
- carbamazepine is consumed under control of CYP2B6, CYP2C18, CYP2C19, CYP2J2, CYP3A43; CYP2C8 [PMID 10907977, 12464242, 15286053, 15915352]; CYP2C9 [PMID 15286053].
- valproic acid is consumed under control of CYP2A13, CYP2C18, CYP2C19, CYP2C8, CYP2J2; CYP2B6 [PMID 16945988]; CYP2C9 [PMID 16945988, 20602621].
- cyclophosphamide is consumed under control of CYP2B6 [PMID 12872138, 15769884, 16183265, 16546968, 17502835, 18212249 and 3 more]; CYP2C18, CYP2C8, CYP2J2, CYP3A43; CYP2C19 [PMID 16116487, 30500380]; CYP2C9 [PMID 11377097, 24819615].
- tamoxifen is consumed under control of CYP2D6 [PMID 14652237, 15632378, 15961252, 19189212, 20123649, 29285606]; CYP3A43, FMO2.
- felbamate is consumed under control of CYP2E1 [PMID 35786679]; CYP3A43.
- ifosfamide is consumed under control of CYP2B6 [PMID 15875221]; CYP2C18 [PMID 15301741]; CYP2C19, CYP2C8, CYP2C9, CYP2J2, CYP3A43.
- lidocaine is consumed under control of CYP1A2 [PMID 15447735]; CYP3A43.
- N-Desmethyltamoxifen is consumed under control of CYP2D6 [PMID 29285606]; CYP3A43.
- Each of 2-Phenyl-1,3-propanediol monocarbamate, 4-Hydroxy-5-phenyltetrahydro-1,3-oxazin-2-one is consumed under control of ADH1A, ADH1B, ADH1C, ADH4, ADH5, ADH6, ADH7.
- 3-Carbamoyl-2-phenylpropionaldehyde is consumed under control of ALDH3A1.
- Demethylcitalopram is consumed under control of AOC2, AOC3, CYP2D6, MAOA, MAOB.
- Didemethylcitalopram is consumed under control of AOC2, AOC3, MAOA, MAOB.
- Citalopram aldehyde is consumed under control of AOX1.
- Each of 2-n-Propyl-4-pentenoic acid, 4-Hydroxyvalproic acid, 5-Hydroxyvalproic acid is consumed under control of CYP2A13, CYP2B6, CYP2C18, CYP2C19, CYP2C8, CYP2C9, CYP2J2.
- Citalopram is used to produce Citalopram N-oxide, Citalopram aldehyde, Demethylcitalopram, dimethylamine, hydrogen peroxide.
- codeine is used to produce Codeine-6-glucuronide, UDP, formaldehyde, morphine, norcodeine.
- glutathione is used to produce 4-Glutathionyl cyclophosphamide.
- UDP-alpha-D-glucuronic acid is used to produce Codeine-6-glucuronide, Morphine-3-glucuronide, Morphine-6-glucuronide, UDP.
- morphine is used to produce Morphine-3-glucuronide, Morphine-6-glucuronide, UDP.
- 4-hydroxycyclophosphamide is used to produce 4-Ketocyclophosphamide.
- Aldophosphamide is used to produce 4-Glutathionyl cyclophosphamide, Alcophosphamide, Carboxyphosphamide.
- Each of chloroacetaldehyde, Dechloroethylcyclophosphamide, 2-Dechloroethylifosfamide is used to produce ifosfamide.
- carbamazepine is used to produce 3-Hydroxycarbamazepine, carbamazepine-10,11-epoxide.
- valproic acid is used to produce 2-n-Propyl-4-pentenoic acid, 3-Hydroxyvalproic acid, 4-Hydroxyvalproic acid, 5-Hydroxyvalproic acid.
- cyclophosphamide is used to produce 4-hydroxycyclophosphamide, Dechloroethylcyclophosphamide, chloroacetaldehyde.
- tamoxifen is used to produce N-Desmethyltamoxifen, afimoxifene, alpha-Hydroxytamoxifen, tamoxifen N-oxide.
- afimoxifene is used to produce 4-Hydroxy-N-desmethyltamoxifen.
- felbamate is used to produce 2-Hydroxyfelbamate, p-Hydroxyfelbamate.
- ifosfamide is used to produce 2-Dechloroethylifosfamide, 4-Hydroxyifosfamide, Dechloroethylcyclophosphamide, chloroacetaldehyde.
- levacetylmethadol is used to produce L-alpha-Acetyl-N-normethadol.
- lidocaine is used to produce 3-Hydroxylidocaine, monoethylglycinexylidide.
- methadone is used to produce 2-Ethylidene-1,5-dimethyl-3,3-diphenylpyrrolidine.
- N-Desmethyltamoxifen is used to produce 4-Hydroxy-N-desmethyltamoxifen, N,N-Didesmethyltamoxifen, alpha-Hydroxy-N-desmethyltamoxifen.
- 2-Phenyl-1,3-propanediol monocarbamate is used to produce 3-Carbamoyl-2-phenylpropionaldehyde.
- 3-Carbamoyl-2-phenylpropionaldehyde is used to produce 3-Carbamoyl-2-phenylpropionic acid.
- 4-Hydroxy-5-phenyltetrahydro-1,3-oxazin-2-one is used to produce 5-Phenyl-1,3-oxazinane-2,4-dione.
- 2-Hydroxycarbamazepine is used to produce 5H-dibenzo[b,f]azepin-2-ol.
- Demethylcitalopram is used to produce Citalopram aldehyde, Didemethylcitalopram, hydrogen peroxide, methylamine.
- Didemethylcitalopram is used to produce Citalopram aldehyde, ammonia, hydrogen peroxide.
- Citalopram aldehyde is used to produce Citalopram propionic acid, hydrogen peroxide.
- Each of 2-n-Propyl-4-pentenoic acid, 4-Hydroxyvalproic acid, 5-Hydroxyvalproic acid is used to produce valproic acid.
- 2-Ethylidene-1,5-dimethyl-3,3-diphenylpyrrolidine is used to produce 2-Ethyl-5-methyl-3,3-diphenyl-1-pyrroline.
- L-alpha-Acetyl-N-normethadol is used to produce L-alpha-Acetyl-N,N-dinormethadol.
- Each of ADH1A, ADH1B, ADH1C, ADH4, ADH5, ADH6, ADH7 controls production of 3-Carbamoyl-2-phenylpropionaldehyde, 5-Phenyl-1,3-oxazinane-2,4-dione, Alcophosphamide.
- ALDH3A1 controls production of Carboxyphosphamide [PMID 16614850, 24677340]; 3-Carbamoyl-2-phenylpropionic acid.
- AOC2 controls production of ammonia [PMID 17400359, 19588076]; hydrogen peroxide [PMID 4156831, 8255365, 8920635, 9653080, 9924972, 10389141 and 7 more]; Citalopram aldehyde, dimethylamine, methylamine.
- AOC3 controls production of ammonia [PMID 9653080, 16081681, 17400359, 19588076]; hydrogen peroxide [PMID 2051998, 3111885, 4156831, 7040832, 8255365, 8920635 and 19 more]; Citalopram aldehyde, dimethylamine, methylamine.
- AOX1 controls production of hydrogen peroxide [PMID 43154, 6380540, 11050152, 11306106, 14709625, 22279051]; Citalopram propionic acid.
- CYP1A2 controls production of 3-Hydroxylidocaine, monoethylglycinexylidide.
- CYP2A13 controls production of 2-n-Propyl-4-pentenoic acid, 3-Hydroxyvalproic acid, 4-Hydroxyvalproic acid, 5-Hydroxyvalproic acid, valproic acid.
- CYP2B6 controls production of 4-hydroxycyclophosphamide [PMID 12629583, 24819615]; 2-Dechloroethylifosfamide, 3-Hydroxycarbamazepine, 4-Hydroxyifosfamide, Demethylcitalopram, carbamazepine-10,11-epoxide, chloroacetaldehyde, ifosfamide, valproic acid; Dechloroethylcyclophosphamide [PMID 15875221]; 2-n-Propyl-4-pentenoic acid, 4-Hydroxyvalproic acid, 5-Hydroxyvalproic acid [PMID 16945988].
- CYP2C18 controls production of 2-n-Propyl-4-pentenoic acid, 4-Hydroxyifosfamide, 4-Hydroxyvalproic acid, 4-hydroxycyclophosphamide, 5-Hydroxyvalproic acid, Demethylcitalopram, carbamazepine-10,11-epoxide, valproic acid.
- CYP2C19 controls production of 4-hydroxycyclophosphamide [PMID 12629583, 30500380]; 2-n-Propyl-4-pentenoic acid, 4-Hydroxyifosfamide, 4-Hydroxyvalproic acid, 5-Hydroxyvalproic acid, Demethylcitalopram, carbamazepine-10,11-epoxide, valproic acid.
- CYP2C8 controls production of 4-hydroxycyclophosphamide [PMID 12629583]; carbamazepine-10,11-epoxide [PMID 15915352]; 2-n-Propyl-4-pentenoic acid, 4-Hydroxyifosfamide, 4-Hydroxyvalproic acid, 5-Hydroxyvalproic acid, Demethylcitalopram, valproic acid.
- CYP2C9 controls production of 4-hydroxycyclophosphamide [PMID 12629583, 24819615]; 4-Hydroxyifosfamide, Demethylcitalopram, carbamazepine-10,11-epoxide, valproic acid; 2-n-Propyl-4-pentenoic acid, 4-Hydroxyvalproic acid, 5-Hydroxyvalproic acid [PMID 16945988].
- CYP2D6 controls production of 4-Hydroxy-N-desmethyltamoxifen, Citalopram N-oxide, Demethylcitalopram, Didemethylcitalopram, afimoxifene, formaldehyde; morphine [PMID 15625333, 16595712, 21241245].
- CYP2E1 controls production of 2-Hydroxyfelbamate, p-Hydroxyfelbamate.
- CYP2J2 controls production of 4-hydroxycyclophosphamide [PMID 12629583]; 2-n-Propyl-4-pentenoic acid, 4-Hydroxyifosfamide, 4-Hydroxyvalproic acid, 5-Hydroxyvalproic acid, Demethylcitalopram, carbamazepine-10,11-epoxide, valproic acid.
- CYP3A43 controls production of 2-Dechloroethylifosfamide, 2-Ethyl-5-methyl-3,3-diphenyl-1-pyrroline, 2-Ethylidene-1,5-dimethyl-3,3-diphenylpyrrolidine, 2-Hydroxyfelbamate, 3-Hydroxycarbamazepine, 3-Hydroxylidocaine, 4-Hydroxy-N-desmethyltamoxifen, 4-Hydroxyifosfamide, 4-Ketocyclophosphamide, 4-hydroxycyclophosphamide, 5H-dibenzo[b,f]azepin-2-ol, Dechloroethylcyclophosphamide, Demethylcitalopram, L-alpha-Acetyl-N,N-dinormethadol, L-alpha-Acetyl-N-normethadol, N,N-Didesmethyltamoxifen, N-Desmethyltamoxifen, alpha-Hydroxy-N-desmethyltamoxifen, alpha-Hydroxytamoxifen, carbamazepine-10,11-epoxide, chloroacetaldehyde, formaldehyde, ifosfamide, monoethylglycinexylidide, norcodeine, p-Hydroxyfelbamate.
- FMO2 controls production of tamoxifen N-oxide.
- Each of GSTA1, GSTA2, GSTA3, GSTA4, GSTA5, GSTK1, GSTM1, GSTM2, GSTM3, GSTM4, GSTM5, GSTO1, GSTO2, GSTP1, GSTT1, GSTT2, GSTZ1, MGST1, MGST2, MGST3 controls production of 4-Glutathionyl cyclophosphamide.
- MAOA controls production of ammonia [PMID 4398930, 6408492, 8211186, 8515683]; hydrogen peroxide [PMID 2764901, 3996536, 4156831, 4398930, 6408492, 8211186 and 12 more]; Citalopram aldehyde, dimethylamine, methylamine.
- MAOB controls production of ammonia [PMID 4016087, 6788990]; hydrogen peroxide [PMID 3996536, 4016087, 4156831, 6788990, 8255365, 8920635 and 9 more]; Citalopram aldehyde, dimethylamine, methylamine.
- UGT1A1 controls production of UDP [PMID 1339448, 3082969, 4639028, 6654901, 6796486, 8027054 and 2 more]; Codeine-6-glucuronide, Morphine-3-glucuronide, Morphine-6-glucuronide.
- UGT1A10 controls production of UDP [PMID 18052085, 19545173, 27556486]; Codeine-6-glucuronide, Morphine-3-glucuronide, Morphine-6-glucuronide.
- Each of UGT1A3, UGT1A9 controls production of UDP [PMID 8687483, 12433823, 14570768, 15135306, 16258079]; Codeine-6-glucuronide, Morphine-3-glucuronide, Morphine-6-glucuronide.
- UGT1A4 controls production of UDP [PMID 1339448, 3082969, 4639028, 6654901, 6796486, 8027054 and 5 more]; Codeine-6-glucuronide, Morphine-3-glucuronide, Morphine-6-glucuronide.
- Each of UGT1A5, UGT1A7, UGT1A8, UGT2A1, UGT2A2, UGT2A3, UGT2B10, UGT2B11, UGT2B15, UGT2B17, UGT2B28, UGT2B4, UGT2B7 controls production of UDP [PMID 8687483, 16258079]; Codeine-6-glucuronide, Morphine-3-glucuronide, Morphine-6-glucuronide.
- UGT1A6 controls production of UDP [PMID 3705620, 8687483, 16258079, 17482904]; Codeine-6-glucuronide, Morphine-3-glucuronide, Morphine-6-glucuronide.
- codeine reacts with UDP-alpha-D-glucuronic acid.
- glutathione reacts with Aldophosphamide.
- UDP-alpha-D-glucuronic acid reacts with morphine.
- chloroacetaldehyde reacts with 2-Dechloroethylifosfamide, Dechloroethylcyclophosphamide.

Genes (64): ADH1A, ADH1B, ADH1C, ADH4, ADH5, ADH6, ADH7, ALDH3A1, AOC2, AOC3, AOX1, CYP1A2, CYP2A13, CYP2B6, CYP2C18, CYP2C19, CYP2C8, CYP2C9, CYP2D6, CYP2E1, CYP2J2, CYP3A43, FMO2, GSTA1, GSTA2, GSTA3, GSTA4, GSTA5, GSTK1, GSTM1, GSTM2, GSTM3, GSTM4, GSTM5, GSTO1, GSTO2, GSTP1, GSTT1, GSTT2, GSTZ1, MAOA, MAOB, MGST1, MGST2, MGST3, UGT1A1, UGT1A10, UGT1A3, UGT1A4, UGT1A5, UGT1A6, UGT1A7, UGT1A8, UGT1A9, UGT2A1, UGT2A2, UGT2A3, UGT2B10, UGT2B11, UGT2B15, UGT2B17, UGT2B28, UGT2B4, UGT2B7
Small molecules (67): 2-Dechloroethylifosfamide; 2-Ethyl-5-methyl-3,3-diphenyl-1-pyrroline; 2-Ethylidene-1,5-dimethyl-3,3-diphenylpyrrolidine; 2-Hydroxycarbamazepine; 2-Hydroxyfelbamate; 2-Phenyl-1,3-propanediol monocarbamate; 2-n-Propyl-4-pentenoic acid; 3-Carbamoyl-2-phenylpropionaldehyde; 3-Carbamoyl-2-phenylpropionic acid; 3-Hydroxycarbamazepine; 3-Hydroxylidocaine; 3-Hydroxyvalproic acid; 4-Glutathionyl cyclophosphamide; 4-Hydroxy-5-phenyltetrahydro-1,3-oxazin-2-one; 4-Hydroxy-N-desmethyltamoxifen; 4-Hydroxyifosfamide; 4-Hydroxyvalproic acid; 4-Ketocyclophosphamide; 4-hydroxycyclophosphamide; 5-Hydroxyvalproic acid; 5-Phenyl-1,3-oxazinane-2,4-dione; 5H-dibenzo[b,f]azepin-2-ol; Alcophosphamide; Aldophosphamide; Carboxyphosphamide; Citalopram; Citalopram N-oxide; Citalopram aldehyde; Citalopram propionic acid; Codeine-6-glucuronide; Dechloroethylcyclophosphamide; Demethylcitalopram; Didemethylcitalopram; L-alpha-Acetyl-N,N-dinormethadol; L-alpha-Acetyl-N-normethadol; Morphine-3-glucuronide; Morphine-6-glucuronide; N,N-Didesmethyltamoxifen; N-Desmethyltamoxifen; UDP; UDP-alpha-D-glucuronic acid; afimoxifene; alpha-Hydroxy-N-desmethyltamoxifen; alpha-Hydroxytamoxifen; ammonia; carbamazepine; carbamazepine-10,11-epoxide; chloroacetaldehyde; codeine; cyclophosphamide; dimethylamine; felbamate; formaldehyde; glutathione; hydrogen peroxide; ifosfamide; levacetylmethadol; lidocaine; methadone; methylamine; monoethylglycinexylidide; morphine; norcodeine; p-Hydroxyfelbamate; tamoxifen; tamoxifen N-oxide; valproic acid

Pathway: Drug metabolism - cytochrome P450